SPON1: pathway-derived functional interactions
Reactome functional interaction network. Organism: Homo sapiens.

SPON1 is acted on by [catalysis] B3GLCT, POFUT2.